ZNF80 (Homo sapiens): relations recorded in Comparative Toxicogenomics Database
Gene-to-gene relations here were derived automatically, often by joining two papers through a shared chemical. They need not mean that one gene acts on the other.

ZNF80 is affected by CGP 52608 [PMID 28238834]; Mercury [PMID 16823088]; N(alpha)-methyl-L-tryptophan [PMID 31054353]; aflatoxin B1 [PMID 27153756]; benzo[a]pyrene [PMID 27901495]; nickel atom [PMID 24768652, 25583101].
ZNF80 is in a complex with RORA.